EC 3.4.22.38: cathepsin K (BRENDA) (part 14 of 16)
Reaction: Broad proteolytic activity. With small-molecule substrates and inhibitors, the major determinant of specificity is P2, which is preferably Leu, Met > Phe, and not Arg

Protein in Mus musculus: studied in [Kamiya 1998, Rantakokko 1996, Buehling 2004, Godat 2004, van den Brule 2005, Samokhin 2008, Asagiri 2008, Pennypacker 2009, Guo 2009, Han 2009, Kim 2008b, Bai 2010, Desmarais 2009, Sun 2009, Hu 2014]; female C57BL/6/129S mice, wild-type and ob/ob mice [Yang 2008]; C57BL/6 mice either wild-type for cathepsin K, CK+/+, heterozygous for cathepsin K, CK+/-, or deficient in cathepsin K, CK-/-, all transgenically expressing human tumor necrosis factor [Schurigt 2008]; female C57/BL/6J mice [Yamane 2008]; female BALB/c mice [Kozloff 2009]; gene Ctsk [Morko 2009]; C57Bl6/J mice [Boskey 2009]; DBA/1J mice [Svelander 2009]; C57BL/6 mice [Wilson 2009]; FVB/N mice [Srivastava 2008]
Natural substrates and products in Mus musculus: cathepsin K plays a role in collagen degradation [Buehling 2004]; kinin + H2O -> ? (the potency of cathepsin K to modulate bradikinin-dependent contraction of smooth muscles, cathepsin K may act as a kininase) [Godat 2004]; deficiency and inhibition of cathepsin K reduce body weight gain and increase glucose metabolism, reducing serum glucose and insulin levels, in mice, selective inhibition of the enzyme in adipose tissue blocks the lipid accumulation in preadipocytes, overview [Yang 2008]; collagen I + H2O -> ? (cathepsin K inhibition by cathepsin K inhibitor significantly increases the bone mineral density and the bone volume of the primary and secondary spongiosa, with a reduction of the urinary C-telopeptide of type I collagen that is increased by ovariectomized surgery compared to sham surgery, respectively, overview) [Yamane 2008]; collagen I + H2O -> ? (osteoclasts degrade bone matrix by demineralization followed by degradation of type I collagen through secretion of the cysteine protease, cathepsin K) [Kozloff 2009]; media from cells on plastic show higher CatK activation than cells on dentin, consistent with cellular expression of cathepsin K mRNA, 2fold upregulation of cathepsin K mRNA from cells cultured on plastic correlates with increased cathepsin K activation, overview [Kozloff 2009]; collagen I + H2O -> ? (CatK is a cysteine protease expressed predominantly in osteoclastsosteoclasts, that plays a prominent role in degrading type I collagen. Growing CatK null mice have osteopetrosis associated with a reduced ability to degrade bone matrix) [Pennypacker 2009]; collagen I + H2O -> ? [Morko 2009, Bai 2010]; cathepsin K plays a role in bone tissue development as well as skeletal remodeling, overview [Boskey 2009]; absence of leucocyte CatK results in dramatically decreased collagen and increased macrophage content of the atherosclerotic lesions while lesion size is not affected [Guo 2009]; collagen I + H2O -> ? (cathepsin K regulates adipocyte differentiation, possible involvement of type I collagen degradation and regulation of collagen type I expression, molecular mechanism, overview) [Han 2009]; collagen I + H2O -> ? (inhibition of cathepsin K reduces bone erosion, cartilage degradation and inflammation evoked by collagen-induced arthritis in mice, overview) [Svelander 2009]; collagen I + H2O -> ? (cathepsin K is responsible for the degradation of type I collagen in osteoclast-mediated bone resorption. Cathepsin K interaction with type I collagen is required for 1. the release of cryptic Arg-Gly-Asp motifs during the initial attachment of osteoclasts and 2. termination of resorption via the creation of autocrine signals originating from type I collagen degradation, overview) [Wilson 2009]
Natural substrates and products in Mus musculus: Cat K plays a key role in matrix degradation during bone resorption [Kim 2008b]; Collagen IV + H2O -> ? [Bai 2010]; Elastin + H2O -> ? [Bai 2010, Sun 2009]; Type I collagen + H2O -> ? [Desmarais 2009]; Collagen type I + H2O -> ? [Hu 2014]
Substrates and products in Mus musculus: Benzyloxycarbonyl-Leu-Arg 4-methoxy-2-naphthylamide + H2O -> Benzyloxycarbonyl-Leu-Arg + 4-methoxy-2-naphthylamine [Kamiya 1998]; Benzyloxycarbonyl-Leu-Arg 4-methylcoumarin 7-amide + H2O -> Benzyloxycarbonyl-Leu-Arg + 7-amino-4-methylcoumarin [Kamiya 1998]; 2-aminobenzoyl-RPPGFSPFR-(3-nitrotyrosine) + H2O -> ? [Godat 2004]; bradykinin + H2O -> bradykinin(1-4) + bradykinin(5-9) [Godat 2004]; kinin + H2O -> ? (cleavage at the Gly4 ΒPhe5 bond) [Godat 2004]; 2-aminobenzoyl-RP-PGFSPFR-(3-nitrotyrosine) is not cleaved by the mutant enzyme Y67L/L205A [Godat 2004]; collagen I + H2O -> ? [Kozloff 2009, Pennypacker 2009, Svelander 2009, Wilson 2009]; collagen I + H2O -> ? (type I collagen degradation) [Han 2009]; Gelatin + H2O -> ? (substrate for CTSK zymography) [Han 2009]; carbobenzyloxy-Leu-Arg-4-methoxy-2-naphthylamide + H2O -> carbobenzyloxy-Leu-Arg + 4-methoxy-2-naphthylamine [Kim 2008b]
Activators (+) in Mus musculus: cathepsin K is activated by proteolytic cleavage [Kozloff 2009]; the enzyme is induced by bleomycin in the lung [Srivastava 2008]
Inhibitors (-) in Mus musculus: leupeptin [Kamiya 1998, Pennypacker 2009]; trans-epoxysuccinyl-L-leucylamido-(4-guanidino)butane [Kamiya 1998]; CatK-selective inhibitor II (commercial preparation) [Yang 2008]; E-64d [Yang 2008]; 1,3-bis(CBZ-Leu-NH)-2-propanone [Kozloff 2009]; carboxybenzoyl-Phe-Phe-CHN2 [Pennypacker 2009]; E-64 [Pennypacker 2009]; cathepsin K inhibitor II [Boskey 2009]; no inhibition of cathepsin K inhibitor III [Boskey 2009]; E64 (blocks adipocyte differentiation in early stages) [Han 2009]; N-(1-([(cyanomethyl)amino]carbonyl)cyclohexyl)-4-[2-(4-methylpiperazin-1-yl)-1,3-thiazol-4-yl]benzamide (i.e. L-006235 or CRA-013788/L) [Svelander 2009]; LHVS (a cell-permeable broad spectrum cathepsin inhibitor) [Wilson 2009]; E64 (a nonselective cysteine protease inhibitor, complete inhibition) [Kim 2008b]; stem bark extracts of Ulmus davidiana, a deciduous tree from Korea and an antiinflammatory in traditional Korean medicine, prevents the osteoclast-mediated intracellular processing of Cat K, suggesting that it may disrupt the intracellular transport of pro Cat K. Ulmus davidiana dose-dependently inhibits in vitro bone resorption with a potency similar to that observed for inhibition of Cat K processing [Kim 2008b]; balicatib [Desmarais 2009]; benzyl [(2S)-1-{2-[(2-{(2S)-2-[(2-amino-3-phenylpropanoyl)amino]-4-methylpentanoyl}hydrazinyl)carbonyl]hydrazinyl}-4-methyl-1-oxopentan-2-yl]carbamate [Desmarais 2009]; BML-244 [Desmarais 2009]; Boc-Phe-Leu-NHNH-CO-NHNH-Leu-Z [Desmarais 2009]; dibenzyl [(2-oxopropane-1,3-diyl)bis{imino[(2S)-4-methyl-1-oxopentane-1,2-diyl]}]biscarbamate [Desmarais 2009]; K4b (potent, reversible, Cat K-selective inhibitor) [Desmarais 2009]; L-873724 [Desmarais 2009]; not inhibited by pyrimidine nitrile [Desmarais 2009]; Mu-Leu-Hph-fluoromethylketone [Desmarais 2009]; NC-2300 [Desmarais 2009]; odanacatib [Desmarais 2009]; relacatib [Desmarais 2009]; CatK-II (specific inhibitor) [Hu 2014]; E-64 (i.e. epoxysuccinyl-L-leucylamido-{4-guanidino} butane, nonspecific inhibitor) [Hu 2014]
IC50 in Mus musculus: 0.0000024 mM for N-(1-([(cyanomethyl)amino]carbonyl)cyclohexyl)-4-[2-(4-methylpiperazin-1-yl)-1,3-thiazol-4-yl]benzamide (recombinant cathepsin K) [Svelander 2009]; Ulmus diviana stem bral extracts show an IC50 of 0.0875 mg/ml [Kim 2008b]; 0.000018 mM for Mu-Leu-Hph-fluoromethylketone (pH and temperature not specified in the publication) [Desmarais 2009]; 0.000043 mM for L-873724 (pH and temperature not specified in the publication) [Desmarais 2009]; 0.000044 mM for benzyl [(2S)-1-{2-[(2-{(2S)-2-[(2-amino-3-phenylpropanoyl)amino]-4-methylpentanoyl}hydrazinyl)carbonyl]hydrazinyl}-4-methyl-1-oxopentan-2-yl]carbamate (pH and temperature not specified in the publication) [Desmarais 2009]; 0.000066 mM for relacatib (pH and temperature not specified in the publication) [Desmarais 2009]; 0.000102 mM for NC-2300 (pH and temperature not specified in the publication) [Desmarais 2009]; 0.000108 mM for odanacatib (pH and temperature not specified in the publication) [Desmarais 2009]; 0.000145 mM for K4b (pH and temperature not specified in the publication) [Desmarais 2009]; 0.000296 mM for Boc-Phe-Leu-NHNH-CO-NHNH-Leu-Z (pH and temperature not specified in the publication) [Desmarais 2009]; 0.00048 mM for balicatib (pH and temperature not specified in the publication) [Desmarais 2009]; 0.000748 mM for BML-244 (pH and temperature not specified in the publication) [Desmarais 2009]; 0.00426 mM for dibenzyl [(2-oxopropane-1,3-diyl)bis{imino[(2S)-4-methyl-1-oxopentane-1,2-diyl]}]biscarbamate (pH and temperature not specified in the publication) [Desmarais 2009]
Specific activity in Mus musculus: osteoclast resorption activity [Kim 2008b]
Function in Mus musculus: malfunction (catK deficiency has major impact on various vasculopathies, catK deficiency does not protect against aneurysm formation nor does it affect medial elastin breaks, cathepsin K deficiency with angiotensin II infusion increases granulocyte population and activates T cell numbers) [Bai 2010]; malfunction (ablation of cathepsin K mitigates injury-induced neointimal hyperplasia. Smooth muscle cell movement is impaired in enzyme-deficient mice. Enzyme inhibition alleviates vascular remodeling. Enzyme deficiency also impairs the smooth muscle cell proliferation ability induced by platelet-derived growth factor-BB. Enzyme deficiency impairs inflammatory action in response to injury) [Hu 2014]
Expression in Mus musculus: receptor activator of nuclear factor-kappaB or small GTPase Rab do not mediate cathepsin K induction [Sun 2009]; up-regulated (free cholesterol accumulation in macrophage membranes induces cathepsin K) [Sun 2009]
Localisation in Mus musculus: cytoplasm [Kamiya 1998]; lysosome [Kamiya 1998, Pennypacker 2009, Morko 2009, Boskey 2009, Han 2009, Kim 2008b, Srivastava 2008, Bai 2010]; extracellular (the enzyme is secereted by osteoclasts) [Kozloff 2009]
Source tissue in Mus musculus: not in peritoneal macrophages [Kamiya 1998]; osteoclast [Kamiya 1998, Rantakokko 1996, Kozloff 2009, Morko 2009, Boskey 2009, Svelander 2009, Kim 2008b]; chondroclast [Rantakokko 1996, Boskey 2009]; lung fibroblast (primary lung fibroblasts derived from CTSK-/- mice show a decreased collagenolytic activity) [Buehling 2004]; fibroblast [Godat 2004, Srivastava 2008]; lung (cathepsin K transcripts are highly increased in the lungs after silica treatment compared to cathepsin S, L and B. The upregulation is specific for the fibrotic process) [van den Brule 2005]; lung fibroblast (cathepsin K is downregulated by the profibrotic growth factor TGF-beta1) [van den Brule 2005]; 3T3-L1 cell [Yang 2008]; adipose tissue [Yang 2008]; macrophage (peritoneal) [Yang 2008]; no expression in skeletal muscle [Yang 2008]; preadipocyte [Yang 2008]; spleen [Yang 2008]; bone [Schurigt 2008, Pennypacker 2009, Morko 2009, Boskey 2009, Guo 2009, Svelander 2009, Wilson 2009]; osteoclast (from either wild-type for cathepsin K, CK+/+, heterozygous for cathepsin K, CK+/-, or deficient in cathepsin K, CK-/-, mice, phenotypes, overview) [Schurigt 2008]; bone (femur and lumbar vertebra) [Yamane 2008]; bone (cathepsin K probe localizes adjacent to newly mineralizing bone in vivo) [Kozloff 2009]; media from cells on plastic show higher CatK activation than cells on dentin, consistent with cellular expression of cathepsin K mRNA, 2fold upregulation of cathepsin K mRNA from cells cultured on plastic correlates with increased cathepsin K activation, overview [Kozloff 2009]; RAW-264.7 cell [Kozloff 2009]; osteoclast (CatK expressed predominantly in osteoclasts) [Pennypacker 2009]; bone marrow cell line [Morko 2009]; bone cancer cell (skeletal and nonskeletal tumor cell) [Boskey 2009]; chondrocyte [Boskey 2009]; endothelial cell [Boskey 2009]; gastric cancer cell [Boskey 2009]; osteoblast [Boskey 2009, Kim 2008b]; leukocyte [Guo 2009]; CatK is upregulated in atherosclerotic lesions [Guo 2009]; 3T3-L1 cell (ATCC CL-173) [Han 2009]; adipocyte (CTSK is active mainly in the early stages of adipogenesis) [Han 2009]; synovial fibroblast [Svelander 2009]; commercial preparation (recombinant enzyme) [Wilson 2009]; cell culture [Kim 2008b]; long bone [Kim 2008b]; epithelial cell (primary type II alveolar epithelial cells) [Srivastava 2008]; lung (qunatitative determination of enzyme content by immunohistochemistry, real time RT-PCR and western blotting) [Srivastava 2008]; macrophage (alveolar) [Srivastava 2008]
Source tissue in Mus musculus: abdominal aorta [Bai 2010]; aorta (in the macrophage-rich regions of atherosclerotic plaques) [Sun 2009]
Post-translational modification in Mus musculus: proteolytic modification (trypsin cleaves at the cathepsin K recognition site activating cathepsin K) [Kozloff 2009]; proteolytic modification (processing of the proenzyme for activation involving reentry and delivery of proenzyme into lysosome which is enhanced by mannose-6-phosphate and mediated by the mannose-6-phosphate receptor, overview) [Kim 2008b]
Variants in Mus musculus: Y67L/L205A (2-aminobenzoyl-RP-PGFSPFR-(3-nitrotyrosine) is not cleaved by the the mutant enzyme) [Godat 2004]; the effects of cathepsin K deficiency (ctsK-/-) on atherosclerotic plaque formation in brachiocephalic arteries in an aggressive atherosclerosis model using apoE-deficient mice on cholate-containing high fat diet is examined. Cathepsin K deficiency appears to increase lesion stability in brachiocephalic arteries by maintaining the integrity of the tunica media and by decreasing plaque vulnerability to rupture [Samokhin 2008]; targeted disruption of cathepsin K results in defective Toll-like receptor 9 signaling in dendritic cells in response to unmethylated CpG DNA, which in turn leads to an attenuated induction of T helper 17 cells, without affecting the antigen-presenting ability of dendritic cells [Asagiri 2008]; enzyme deficiency leads to blocked adipogenesis in 3T3-L1 preadipocytes, while CatK overexpression leads to enhanced adipogenesis, phenotypes, overview [Yang 2008]; phenotype comparisons of C57BL/6 mice either wild-type for cathepsin K, CK+/+, heterozygous for cathepsin K, CK+/-, or deficient in cathepsin K, CK-/-, no influence of cathepsin K deficiency on the severity of inflammation in arthritic knee joints, overview, Maintenance of the osteopetrosis phenotype of cathepsin K-deficient mice in arthritic mice [Schurigt 2008]; construction of male and female wild-type, heterozygous, and homozygous CatK null mice, phenotypes in young mice, bone mass, strength, resorption, and formation, overview. CatK-/- mice show higher bone mineral density at the central and distal femur. Central femur ultimate load is positively influenced by genotype, and is positively correlated with both cortical area and bone mineral content. Lumbar vertebral body ultimate load is also positively correlated to bone mineral content. Genotype does not influence the relationship of ultimate load to bone mineral content in either the central femur or vertebral body [Pennypacker 2009]; construction of transgenic UTU17 mice, overexpression of cathepsin K accelerates the resorption cycle and osteoblast differentiation in vitro, cathepsin K overexpression enhances osteogenesis and induces the formation of exceptionally small, actively resorbing osteoclasts from their bone marrow precursors in vitro, intracellular mechanisms, overview. The number of cathepsin K-containing vesicles in UTU17+/+ osteoclasts is highly increased [Morko 2009]; 10-week-old male cathepsin K-deficient knockout mice show bones that are mechanically more brittle, while both osteoclasts and osteoblasts show impaired activity relative to the wild type, phenotype with significant hypercalcification of the calcified cartilage and cortices, overview [Boskey 2009]
Variants in Mus musculus: bone marrow transplantation for selective disruption of CatK in the haematopoietic system, usage of total bone marrow progenitor cells from CatK-/-, CatK-/+, and CatK+/+, and low-density lipoprotein receptor knockout mice. Silencing of leucocyte CatK results in phenotypic changes in bone formation with an increased total bone mineral density in the CatK2/2 chimeras, effect of leucocyte cathepsin K deficiency on bone remodelling, overview [Guo 2009]; catK-deficient cells show a similar suppression of actin rings as wild-type osteoclasts treated with inhibitor LHVS [Wilson 2009]; overexpression of cathepsin K in mice decreases collagen deposition and lung resistance in response to bleomycin-induced pulmonary fibrosis, overview. Cathepsin K protein levels are strongly increased in alveolar macrophages and lung parenchymal tissue of mock-treated cathepsin K transgenic mice relative to wild-type mice [Srivastava 2008]
Subunits in Mus musculus: x * 32000, about, proenzyme [Kim 2008b]
Molecular weight in Mus musculus: 32000 Da (x * 32000, about, proenzyme) [Kim 2008b]
pH optimum in Mus musculus: 5-6 [Kamiya 1998]; 6-7.4 (kcat/Km with 2-aminobenzoyl-RPPGFSPFR-(3-nitrotyrosine) is 1.4fold higher at pH 6.0 than at pH 7.4) [Godat 2004]; 5.5 [Kozloff 2009]; CatK is a lysosomal cysteine protease that degrades type I collagen at neutral and acidic pH [Pennypacker 2009]; 5.5 (assay at) [Wilson 2009]; 7.5 (assay at) [Kim 2008b]
Temperature optimum in Mus musculus: 37 °C (assay at) [Kozloff 2009, Kim 2008b]; 28 °C (assay at) [Wilson 2009]
pH stability in Mus musculus: 7.2 (2 min, soluble bone fraction, inactivation at pH 7.2 and 50°C) [Wilson 2009]
Thermal stability in Mus musculus: 50 °C (2 min, soluble bone fraction, inactivation at pH 7.2 and 50°C) [Wilson 2009]
Cloning in Mus musculus: genotyping of C57BL/6 mice either wild-type for cathepsin K, CK+/+, heterozygous for cathepsin K, CK+/-, or deficient in cathepsin K, CK-/-, overview [Schurigt 2008]; expression in Escherichia coli [Kim 2008b]; quantitative expression analysis by RT-PCR [Srivastava 2008]
Application in Mus musculus: medicine (cathepsin K is linked to the pathogenesis of osteoporosis, arthritis, cardiovascular and respiratory diseases) [Samokhin 2008]; medicine (the results suggest that cathepsin K plays an important role in the immune system and serves as a valid therapeutic target in autoimmune diseases) [Asagiri 2008]; pharmacology (CatK is an established drug target for osteoporosis) [Guo 2009]; pharmacology (CTSK is a possible therapeutic target in the treatment of obesity) [Han 2009]; drug development (lysosomal cysteine protease is an interesting target molecule with therapeutic potential to attenuate bleomycin-induced pulmonary fibrosis in mice) [Srivastava 2008]; medicine (cathepsin K is a target for the pharmacological treatment of osteoporosis) [Desmarais 2009]
Names used in Mus musculus: catK [Buehling 2004, Yang 2008, Kozloff 2009, Pennypacker 2009, Guo 2009, Wilson 2009, Bai 2010, Sun 2009, Hu 2014]; Cat K [van den Brule 2005, Kim 2008b, Desmarais 2009]; cathepsin K [Samokhin 2008, Asagiri 2008]; CTSK [Han 2009, Sun 2009]; cath K [Srivastava 2008]

Protein in Rattus norvegicus: studied in [Marquis 2001a, Katunuma 2000, Tavares 2004, Lecaille 2007, Asagiri 2008, Gauthier 2008, Boyd 2009, Teno 2008b, Irie 2008c, Veber 2009, Desmarais 2009, Yamaguchi 2010, Balkan 2009, Rodnick 2014]; Ctsk (O35186) (gene Ctsk; male Wistar rats, gene Ctsk) [Tsuchiya 2008]; Ctsk (O35186) [Tada 2008]
Natural substrates and products in Rattus norvegicus: collagen I + H2O -> ? [Tada 2008]; collagen I + H2O -> ? (cathepsin K is the only cathepsin that can degrade native type-I collagen in a triple-helix structure) [Teno 2008b]; Type I collagen + H2O -> ? [Desmarais 2009]; Collagen type I + H2O -> ? [Rodnick 2014]
Substrates and products in Rattus norvegicus: Z-Phe-Arg-4-methylcoumarin 7-amide + H2O -> Z-Phe-Arg + 7-amino-4-methylcoumarin [Katunuma 2000]; bradykinin + H2O -> bradykinin(1-4) + bradykinin(5-9) [Lecaille 2007]; desArg-bradykinin + H2O -> ? [Lecaille 2007]; Lys-bradykinin + H2O -> ? [Lecaille 2007]; o-aminobenzoyl-bradykinin-(3-NO2-Tyr) + H2O -> ? [Lecaille 2007]; 2-aminobenzoyl-Gly-Pro-Hyp-Gly-Phe(NO2)-Gly-OH + H2O -> ? [Tada 2008]; carbobenzyloxy-Leu-Arg-4-methylcoumaryl-7-amide + H2O -> carbobenzyloxy-Leu-Arg + 7-amino-4-methylcoumarin [Tada 2008]; collagen I + H2O -> ? (rat tail type I collagen) [Tada 2008]; rat cathepsin K preferentially hydrolyses the substrates at the P2 Hyp position, substrate specificity compared to the human enzyme, overview [Tada 2008]; Z-Phe-Arg-7-amido-4-methylcoumarin + H2O -> Z-Phe-Arg + 7-amino-4-methylcoumarin [Irie 2008c]
Activators (+) in Rattus norvegicus: DTT [Lecaille 2007]; procathepsin K is activated by incubation at 37°C in the presence of DTT and dextran sulfate at final concentrations of 1 mM and 100 mg/ml, respectively [Tada 2008]
Inhibitors (-) in Rattus norvegicus: N-[(1S)-3-methyl-1-([(4S)-3-oxo-1-[(3-pyridin-2-ylphenyl)acetyl]azepan-4-yl]carbamoyl)butyl]-5-(2-morpholin-4-ylethoxy)-1-benzofuran-2-carboxamide [Marquis 2001a]; pyridoxal phosphate (at 1 mM 85% inhibition) [Katunuma 2000]; 1-Isopropyl-2-methylpropyl (1S)-1-[oxo(1H-pyrazol-5-ylamino)acetyl]pentylcarbamate (IC50: 13 nM) [Tavares 2004]; 1-Isopropyl-2-methylpropyl (1S)-1-[oxo[(1-phenyl-1H-pyrazol-5-yl)amino]acetyl]pentylcarbamate (IC50: 790 nM) [Tavares 2004]; 1-Isopropyl-2-methylpropyl (1S)-1-[oxo[(1-pyridin-2-yl-1H-pyrazol-5-yl)amino]acetyl]pentylcarbamate (IC50: 0.0012 mM) [Tavares 2004]; 1-Isopropyl-2-methylpropyl (1S)-1-[oxo[(1-pyridin-4-yl-1H-pyrazol-5-yl)amino]acetyl]pentylcarbamate (IC50: 470 nM) [Tavares 2004]; 1-Isopropyl-2-methylpropyl (1S)-1-[oxo[(3-phenyl-1H-pyrazol-5-yl)amino]acetyl]pentylcarbamate (IC50: 12 nM) [Tavares 2004]; 1-Isopropyl-2-methylpropyl (1S)-1-[oxo[(4-phenyl-1H-pyrazol-5-yl)amino]acetyl]pentylcarbamate (IC50: 1.8 nM) [Tavares 2004]; 1-Isopropyl-2-methylpropyl (1S)-1-[[(1-cyclobutyl-1H-pyrazol-5-yl)amino](oxo)acetyl]pentylcarbamate (IC50: 0.0011 mM) [Tavares 2004]; 1-Isopropyl-2-methylpropyl (1S)-1-[[(1-cyclohexyl-1H-pyrazol-5-yl)amino](oxo)acetyl]pentylcarbamate (IC50: 0.0012 mM) [Tavares 2004]; 1-Isopropyl-2-methylpropyl (1S)-1-[[(1-cyclopentyl-1H-pyrazol-5-yl)amino](oxo)acetyl]pentylcarbamate (IC50: 0.0011 mM) [Tavares 2004]; 1-Isopropyl-2-methylpropyl (1S)-1-[[(1-ethyl-1H-pyrazol-5-yl)amino](oxo)acetyl]pentylcarbamate (IC50: 0.0015 mM) [Tavares 2004]; 1-Isopropyl-2-methylpropyl (1S)-1-[[(1-isobutyl-1H-pyrazol-5-yl)amino](oxo)acetyl]pentylcarbamate (IC50: 0.0027 mM) [Tavares 2004]; 1-Isopropyl-2-methylpropyl (1S)-1-[[(1-isopropyl-1H-pyrazol-5-yl)amino](oxo)acetyl]pentylcarbamate (IC50: 0.001 mM) [Tavares 2004]; 1-Isopropyl-2-methylpropyl (1S)-1-[[(1-methyl-1H-pyrazol-3-yl)amino](oxo)acetyl]pentylcarbamate (IC50: 11 nM) [Tavares 2004]; 1-Isopropyl-2-methylpropyl (1S)-1-[[(1-methyl-1H-pyrazol-5-yl)amino](oxo)acetyl]pentylcarbamate (IC50: 0.0017 mM) [Tavares 2004]; 1-Isopropyl-2-methylpropyl (1S)-1-[[(4-methyl-1H-pyrazol-5-yl)amino](oxo)acetyl]pentylcarbamate (IC50: 5.5 nM) [Tavares 2004]; 1-Isopropyl-2-methylpropyl (1S)-1-[[[1-(3,3-dimethyl)-1H-pyrazol-5-yl]amino](oxo)acetyl]pentylcarbamate (IC50: 0.0016 mM) [Tavares 2004]; 1-Isopropyl-2-methylpropyl (1S)-1-[[[1-(cyclopropylmethyl)-1H-pyrazol-5-yl]amino](oxo)acetyl]pentylcarbamate (IC50: 0.0017 mM) [Tavares 2004]; (2S,3S)-3-([(1S)-3-methyl-1-[(2-methylpropoxy)methyl]butyl]carbamoyl)oxirane-2-carboxylate (through screening, a potent orally active cathepsin K inhibitor named NC-2300 is obtained, which suppresses autoimmune inflammation of the joints as well as osteoclastic bone resorption in an adjuvant-induced arthritis animal model in rats. Computer-assisted simulation of the cathepsin K/NC-2300 complex indicates that NC-2300 blocks the active-site cleft where Cys25 and His162 of cathepsin K form the catalytic site. Pharmacological inhibition of cathepsin K results in defective Toll-like receptor 9 signaling in dendritic cells in response to unmethylated CpG DNA, which in turn leads to an attenuated induction of T helper 17 cells, without affecting the antigen-presenting ability of dendritic cells) [Asagiri 2008]
Inhibitors (-) in Rattus norvegicus: balicatib [Gauthier 2008, Desmarais 2009]; L-006235 (shows no selectivity in cell-based assays over cathepsins B, L, and S) [Gauthier 2008]; L-873724 (highly selective for cathespin K over other cathepsins, metabolization, overview) [Gauthier 2008]; odanacatib (i.e. MK-0822, a selective cathepsin K inhibitor, pharmacokinetics of odanacatib) [Gauthier 2008]; relacatib [Gauthier 2008, Veber 2009, Desmarais 2009]; metabolism and pharmacokinetics, overview [Boyd 2009]; 7-(2,2-dimethyl-propyl)-6-(1,3-dioxo-2,8-diaza-spiro[4.5]dec-2-ylmethyl)-7H-pyrrolo[2,3-d] pyrimidine-2-carbonitrile [Teno 2008b]; 7-(2,2-dimethylpropyl)-6-[(2,4-dioxo-1,3,8-triazaspiro[4.5]dec-3-yl)methyl]-7H-pyrrolo[2,3-d]pyrimidine-2-carbonitrile [Teno 2008b]; 7-(2,2-dimethylpropyl)-6-[(2,4-dioxo-1,3,8-triazaspiro[4.5]dec-8-yl)methyl]-7H-pyrrolo[2,3-d]pyrimidine-2-carbonitrile [Teno 2008b]; 7-(2,2-dimethylpropyl)-6-[(2,4-dioxo-3-propyl-1,3,8-triazaspiro[4.5]dec-8-yl)methyl]-7H-pyrrolo[2,3-d]pyrimidine-2-carbonitrile [Teno 2008b]; 7-(2,2-dimethylpropyl)-6-[(2,4-dioxo-8-propyl-1,3,8-triazaspiro[4.5]dec-3-yl)methyl]-7H-pyrrolo[2,3-d]pyrimidine-2-carbonitrile [Teno 2008b]; 7-(2,2-dimethylpropyl)-6-[(3-methyl-2,4-dioxo-1,3,8-triazaspiro[4.5]dec-8-yl)methyl]-7H-pyrrolo[2,3-d]pyrimidine-2-carbonitrile [Teno 2008b]; 7-(2,2-dimethylpropyl)-6-[(5-fluoro-2-oxospiro[indole-3,4'-piperidin]-1(2H)-yl)methyl]-7H-pyrrolo[2,3-d]pyrimidine-2-carbonitrile [Teno 2008b]; 7-(2,2-dimethylpropyl)-6-[(5-methoxy-2-oxospiro[indole-3,4'-piperidin]-1(2H)-yl)methyl]-7H-pyrrolo[2,3-d]pyrimidine-2-carbonitrile [Teno 2008b]; P2/S2 and P3/S3 interaction of cathepsin K inhibitors with pyrrolopyrimidine scaffold and structure of the common intermediate, overview [Teno 2008b]; 6-[[4-(4-acetylpiperazin-1-yl)-2-fluorophenoxy]methyl]-7-(2-cyclohexylethyl)-7H-pyrrolo[2,3-d]pyrimidine-2-carbonitrile [Irie 2008c]; 6-[[4-(4-acetylpiperazin-1-yl)phenoxy]methyl]-7-(2-cyclohexylethyl)-7H-pyrrolo[2,3-d]pyrimidine-2-carbonitrile [Irie 2008c]; 6-[[4-(4-acetylpiperazin-1-yl)phenoxy]methyl]-7-[2-(4,4-difluorocyclohexyl)ethyl]-7H-pyrrolo[2,3-d]pyrimidine-2-carbonitrile [Irie 2008c]; N-(4-methyl-1-oxo-1-[[3-oxo-1-(pyridin-2-ylsulfonyl)azepan-4-yl]amino]pentan-2-yl)-1-benzofuran-2-carboxamide [Veber 2009]; N-[(2S)-1-[[(2R,4S)-2,4-dimethyl-3-oxo-1-(pyridin-2-ylsulfonyl)azepan-4-yl]amino]-4-methyl-1-oxopentan-2-yl]-1-benzofuran-2-carboxamide [Veber 2009]; N-[(2S)-1-[[(4S,5S)-4,5-dimethyl-3-oxo-1-(pyridin-2-ylsulfonyl)azepan-4-yl]amino]-4-methyl-1-oxopentan-2-yl]-1-benzofuran-2-carboxamide [Veber 2009]
Inhibitors (-) in Rattus norvegicus: N-[4-methyl-1-oxo-1-([2-oxo-3-[(pyridin-2-ylsulfonyl)amino]propyl]amino)pentan-2-yl]-1-benzofuran-2-carboxamide [Veber 2009]; benzyl [(2S)-1-{2-[(2-{(2S)-2-[(2-amino-3-phenylpropanoyl)amino]-4-methylpentanoyl}hydrazinyl)carbonyl]hydrazinyl}-4-methyl-1-oxopentan-2-yl]carbamate [Desmarais 2009]; BML-244 [Desmarais 2009]; Boc-Phe-Leu-NHNH-CO-NHNH-Leu-Z [Desmarais 2009]; dibenzyl [(2-oxopropane-1,3-diyl)bis{imino[(2S)-4-methyl-1-oxopentane-1,2-diyl]}]biscarbamate [Desmarais 2009]; K4b (potent, reversible, Cat K-selective inhibitor) [Desmarais 2009]; L-873724 [Desmarais 2009]; not inhibited by pyrimidine nitrile [Desmarais 2009]; Mu-Leu-Hph-fluoromethylketone [Desmarais 2009]; NC-2300 [Desmarais 2009]; odanacatib [Desmarais 2009]; 2-cyano-4-(cyclohexylamino)-N-(4-methoxyphenethyl)-pyrimidine-5-carboxamide [Rodnick 2014]; 2-cyano-N-(4-methoxyphenethyl)-4-(neopentylamino)pyrimidine-5-carboxamide [Rodnick 2014]

References:
[Kamiya 1998] Kamiya, T.; Kobayashi, Y.; Kanaoka, K.; Nakashima, T.; Kato, Y.; Mizuno, A.; Sakai, H. Fluorescence microscopic demonstration of cathepsin K activity a the major lysosomal cystein proteinase in osteoclasts (1998), J. Biochem., 123, 752-759.
[Rantakokko 1996] Rantakokko, J.; Aro, H.T.; Savontaus, M.; Vuorio, E. Mouse cathepsin K: cDNA cloning and predominant expression of the gene in osteoclasts, and in some hypertrophing chondrocytes during mouse development (1996), FEBS Lett., 393, 307-313.
[Marquis 2001a] Marquis, R.W.; Ru, Y.; LoCastro, S.M.; Zeng, J.; et al. Azepanone-based Inhibitors of human and rat cathepsin K (2001), J. Med. Chem., 44, 1380-1395.
[Katunuma 2000] Katunuma, N.; Matsui, A.; Inubushi, T.; Murata, E.; Kakegawa, H.; Ohba, Y.; Turk, D.; Turk, V.; Tada, Y.; Asao, T. Structure-based development of pyridoxal propionate derivatives as specific inhibitors of cathepsin K in vitro and in vivo (2000), Biochem. Biophys. Res. Commun., 267, 850-854.
[Tavares 2004] Tavares, F.X.; Boncek, V.; Deaton, D.N.; Hassell, A.M.; Long, S.T.; Miller, A.B.; Payne, A.A.; Miller, L.R.; Shewchuk, L.M.; Wells-Knecht, K.; Willard, D.H., Jr.; Wright, L.L.; Zhou, H.Q. Design of potent, selective, and orally bioavailable inhibitors of cysteine protease cathepsin k (2004), J. Med. Chem., 47, 588-599.
[Buehling 2004] Buehling, F.; Roecken, C.; Brasch, F.; Hartig, R.; Yasuda, Y.; Saftig, P.; Broemme, D.; Welte, T. Pivotal role of cathepsin K in lung fibrosis (2004), Am. J. Pathol., 164, 2203-2216.
[Godat 2004] Godat, E.; Lecaille, F.; Desmazes, C.; Duchene, S.; Weidauer, E.; Saftig, P.; Broemme, D.; Vandier, C.; Lalmanach, G. Cathepsin K: a cysteine protease with unique kinin-degrading properties (2004), Biochem. J., 383, 501-506.
[van den Brule 2005] van den Brule, S.; Misson, P.; Buehling, F.; Lison, D.; Huaux, F. Overexpression of cathepsin K during silica-induced lung fibrosis and control by TGF-beta (2005), Respir. Res., 6, 84.
[Lecaille 2007] Lecaille, F.; Vandier, C.; Godat, E.; Herve-Grepinet, V.; Broemme, D.; Lalmanach, G. Modulation of hypotensive effects of kinins by cathepsin K (2007), Arch. Biochem. Biophys., 459, 129-136.
[Samokhin 2008] Samokhin, A.O.; Wong, A.; Saftig, P.; Broemme, D. Role of cathepsin K in structural changes in brachiocephalic artery during progression of atherosclerosis in apoE-deficient mice (2008), Atherosclerosis, 200, 58-68.
[Asagiri 2008] Asagiri, M.; Hirai, T.; Kunigami, T.; Kamano, S.; Gober, H.J.; Okamoto, K.; Nishikawa, K.; Latz, E.; Golenbock, D.T.; Aoki, K.; Ohya, K.; Imai, Y.; Morishita, Y.; Miyazono, K.; Kato, S.; Saftig, P.; Takayanagi, H. Cathepsin K-dependent toll-like receptor 9 signaling revealed in experimental arthritis (2008), Science, 319, 624-627.
[Tsuchiya 2008] Tsuchiya, M.; Akiba, Y.; Takahashi, I.; Sasano, Y.; Kashiwazaki, J.; Tsuchiya, S.; Watanabe, M. Comparison of expression patterns of cathepsin K and MMP-9 in odontoclasts and osteoclasts in physiological root resorption in the rat molar (2008), Arch. Histol. Cytol., 71, 89-100.
[Yang 2008] Yang, M.; Sun, J.; Zhang, T.; Liu, J.; Zhang, J.; Shi, M.A.; Darakhshan, F.; Guerre-Millo, M.; Clement, K.; Gelb, B.D.; Dolgnov, G.; Shi, G.P. Deficiency and inhibition of cathepsin K reduce body weight gain and increase glucose metabolism in mice (2008), Arterioscler. Thromb. Vasc. Biol., 28, 2202-2208.
[Schurigt 2008] Schurigt, U.; Hummel, K.M.; Petrow, P.K.; Gajda, M.; Stoeckigt, R.; Middel, P.; Zwerina, J.; Janik, T.; Bernhardt, R.; Schueler, S.; Scharnweber, D.; Beckmann, F.; Saftig, P.; Kollias, G.; Schett, G.; Wiederanders, B.; Braeuer, R. Cathepsin K deficiency partially inhibits, but does not prevent, bone destruction in human tumor necrosis factor-transgenic mice (2008), Arthritis Rheum., 58, 422-434.
[Gauthier 2008] Gauthier, J.Y.; Chauret, N.; Cromlish, W.; Desmarais, S.; Duong, l.e..T.; Falgueyret, J.P.; Kimmel, D.B.; Lamontagne, S.; Leger, S.; LeRiche, T.; Li, C.S.; Masse, F.; McKay, D.J.; Nicoll-Griffith, D.A.; Oballa, R.M.; Palmer, J.T.; Percival, M.D.; Riendeau, D.; Robichaud, J.; Rodan, G.A.; Rodan, S.B.; Seto, C. The discovery of odanacatib (MK-0822), a selective inhibitor of cathepsin K (2008), Bioorg. Med. Chem. Lett., 18, 923-928.
[Boyd 2009] Boyd, M.J.; Crane, S.N.; Robichaud, J.; Scheigetz, J.; Black, W.C.; Chauret, N.; Wang, Q.; Masse, F.; Oballa, R.M. Investigation of ketone warheads as alternatives to the nitrile for preparation of potent and selective cathepsin K inhibitors (2009), Bioorg. Med. Chem. Lett., 19, 675-679.
[Yamane 2008] Yamane, H.; Sakai, A.; Mori, T.; Tanaka, S.; Moridera, K.; Nakamura, T. The anabolic action of intermittent PTH in combination with cathepsin K Inhibitor or alendronate differs depending on the remodeling status in bone in ovariectomized mice (2008), Bone, 44, 1055-1062.
[Kozloff 2009] Kozloff, K.M.; Quinti, L.; Patntirapong, S.; Hauschka, P.V.; Tung, C.H.; Weissleder, R.; Mahmood, U. Non-invasive optical detection of cathepsin K-mediated fluorescence reveals osteoclast activity in vitro and in vivo (2009), Bone, 44, 190-198.
[Pennypacker 2009] Pennypacker, B.; Shea, M.; Liu, Q.; Masarachia, P.; Saftig, P.; Rodan, S.; Rodan, G.; Kimmel, D. Bone density, strength, and formation in adult cathepsin K (-/-) mice (2009), Bone, 44, 199-207.
[Morko 2009] Morko, J.; Kiviranta, R.; Mulari, M.T.; Ivaska, K.K.; Vaeaenaenen, H.K.; Vuorio, E.; Laitala-Leinonen, T. Overexpression of cathepsin K accelerates the resorption cycle and osteoblast differentiation in vitro (2009), Bone, 44, 717-728.
[Boskey 2009] Boskey, A.L.; Gelb, B.D.; Pourmand, E.; Kudrashov, V.; Doty, S.B.; Spevak, L.; Schaffler, M.B. Ablation of cathepsin K activity in the young mouse causes hypermineralization of long bone and growth plates (2009), Calcif. Tissue Int., 84, 229-239.
[Guo 2009] Guo, J.; Bot, I.; de Nooijer, R.; Hoffman, S.J.; Stroup, G.B.; Biessen, E.A.; Benson, G.M.; Groot, P.H.; Van Eck, M.; Van Berkel, T.J. Leucocyte cathepsin K affects atherosclerotic lesion composition and bone mineral density in low-density lipoprotein receptor deficient mice (2009), Cardiovasc. Res., 81, 278-285.
[Han 2009] Han, J.; Luo, T.; Gu, Y.; Li, G.; Jia, W.; Luo, M. Cathepsin K regulates adipocyte differentiation: possible involvement of type I collagen degradation (2009), Endocr. J., 56, 55-63.
[Svelander 2009] Svelander, L.; Erlandsson-Harris, H.; Astner, L.; Grabowska, U.; Klareskog, L.; Lindstrom, E.; Hewitt, E. Inhibition of cathepsin K reduces bone erosion, cartilage degradation and inflammation evoked by collagen-induced arthritis in mice (2009), Eur. J. Pharmacol., 613, 155-162.
[Tada 2008] Tada, S.; Tsutsumi, K.; Ishihara, H.; Suzuki, K.; Gohda, K.; Teno, N. Species differences between human and rat in the substrate specificity of cathepsin K (2008), J. Biochem., 144, 499-506.
[Wilson 2009] Wilson, S.R.; Peters, C.; Saftig, P.; Broemme, D. Cathepsin K activity-dependent regulation of osteoclast actin ring formation and bone resorption (2009), J. Biol. Chem., 284, 2584-2592.
[Teno 2008b] Teno, N.; Masuya, K.; Ehara, T.; Kosaka, T.; Miyake, T.; Irie, O.; Hitomi, Y.; Matsuura, N.; Umemura, I.; Iwasaki, G.; Fukaya, H.; Toriyama, K.; Uchiyama, N.; Nonomura, K.; Sugiyama, I.; Kometani, M. Effect of cathepsin K inhibitors on bone resorption (2008), J. Med. Chem., 51, 5459-5462.
[Irie 2008c] Irie, O.; Kosaka, T.; Ehara, T.; Yokokawa, F.; Kanazawa, T.; Hirao, H.; Iwasaki, A.; Sakaki, J.; Teno, N.; Hitomi, Y.; Iwasaki, G.; Fukaya, H.; Nonomura, K.; Tanabe, K.; Koizumi, S.; Uchiyama, N.; Bevan, S.J.; Malcangio, M.; Gentry, C.; Fox, A.J.; Yaqoob, M.; Culshaw, A.J.; Allan Hallett, A.J. Discovery of orally bioavailable cathepsin S inhibitors for the reversal of neuropathic pain (2008), J. Med. Chem., 51, 5502-5505.
[Kim 2008b] Kim, K.W.; Park, J.S.; Kim, K.S.; Jin, U.H.; Kim, J.K.; Suh, S.J.; Kim, C.H. Inhibition of Ulmus davidiana Planch (Ulmaceae) on bone resorption mediated by processing of cathepsin K in cultured mouse osteoclasts (2008), Phytother. Res., 22, 511-517.
[Srivastava 2008] Srivastava, M.; Steinwede, K.; Kiviranta, R.; Morko, J.; Hoymann, H.G.; Laenger, F.; Buhling, F.; Welte, T.; Maus, U.A. Overexpression of cathepsin K in mice decreases collagen deposition and lung resistance in response to bleomycin-induced pulmonary fibrosis (2008), Respir. Res., 9, 54.
[Veber 2009] Veber, D. Factors that influence oral bioavailability: a cathepsin K inhibitor for human studies (2009), Adv. Exp. Med. Biol., 611, 607-610.
[Bai 2010] Bai, L.; Beckers, L.; Wijnands, E.; Lutgens, S.P.; Herias, M.V.; Saftig, P.; Daemen, M.J.; Cleutjens, K.; Lutgens, E.; Biessen, E.A.; Heeneman, S. Cathepsin K gene disruption does not affect murine aneurysm formation (2010), Atherosclerosis, 209, 96-103.
[Desmarais 2009] Desmarais, S.; Masse, F.; Percival, M.D. Pharmacological inhibitors to identify roles of cathepsin K in cell-based studies: a comparison of available tools (2009), Biol. Chem., 390, 941-948.
[Sun 2009] Sun, Y.; Ishibashi, M.; Seimon, T.; Lee, M.; Sharma, S.M.; Fitzgerald, K.A.; Samokhin, A.O.; Wang, Y.; Sayers, S.; Aikawa, M.; Jerome, W.G.; Ostrowski, M.C.; Bromme, D.; Libby, P.; Tabas, I.A.; Welch, C.L.; Tall, A.R. Free cholesterol accumulation in macrophage membranes activates Toll-like receptors and p38 mitogen-activated protein kinase and induces cathepsin K (2009), Circ. Res., 104, 455-465.
[Yamaguchi 2010] Yamaguchi, M.; Hayashi, M.; Fujita, S.; Yoshida, T.; Utsunomiya, T.; Yamamoto, H.; Kasai, K. Low-energy laser irradiation facilitates the velocity of tooth movement and the expressions of matrix metalloproteinase-9, cathepsin K, and alpha(v) beta(3) integrin in rats (2010), Eur. J. Orthod., 32, 131-139.
[Balkan 2009] Balkan, W.; Martinez, A.F.; Fernandez, I.; Rodriguez, M.A.; Pang, M.; Troen, B.R. Identification of NFAT binding sites that mediate stimulation of cathepsin K promoter activity by RANK ligand (2009), Gene, 446, 90-98.
[Hu 2014] Hu, L.; Cheng, X.W.; Song, H.; Inoue, A.; Jiang, H.; Li, X.; Shi, G.P.; Kozawa, E.; Okumura, K.; Kuzuya, M. Cathepsin K activity controls injury-related vascular repair in mice (2014), Hypertension, 63, 607-615.
[Rodnick 2014] Rodnick, M.E.; Shao, X.; Kozloff, K.M.; Scott, P.J.; Kilbourn, M.R. Carbon-11 labeled cathepsin K inhibitors: syntheses and preliminary in vivo evaluation (2014), Nucl. Med. Biol., 41, 384-389.